MNXR109608: deoxyamidinoproclavaminate,2-oxoglutarate:oxygen oxidoreductase (3-hydroxylating)

Reaction: 2-oxoglutarate (MNXM1368744) + deoxyamidinoproclavaminate (MNXM1738) + O2 (MNXM735438) = CO2 (MNXM13) + amidinoproclavaminate (MNXM1811) + succinate (MNXM25)
Mass and charge balanced.
Compounds:
- 2-oxoglutarate (MNXM1368744; chebi:16810), C5H4O5, charge -2, SMILES O=C([O-])CCC(=O)C(=O)[O-]
- deoxyamidinoproclavaminate (MNXM1738; chebi:57303), C9H16N4O3, charge 0, SMILES NC(=[NH2+])NCCC[C@@H](C(=O)[O-])N1CCC1=O
- O2 (MNXM735438; chebi:15379), O2, charge 0, SMILES O=O
- CO2 (MNXM13; chebi:16526), CO2, charge 0, SMILES O=C=O
- amidinoproclavaminate (MNXM1811; chebi:58647), C9H16N4O4, charge 0, SMILES NC(=[NH2+])NCC[C@@H](O)[C@@H](C(=O)[O-])N1CCC1=O
- succinate (MNXM25; chebi:30031), C4H4O4, charge -2, SMILES O=C([O-])CCC(=O)[O-]
EC numbers: 1.14.11.21 (clavaminate synthase)

The same reaction in each source database:
- KEGG R05466 (deoxyamidinoproclavaminate,2-oxoglutarate:oxygen oxidoreductase (3-hydroxylating)): Deoxyguanidinoproclavaminic acid + 2-Oxoglutarate + Oxygen <=> Guanidinoproclavaminic acid + Succinate + CO2
- MetaCyc 1.14.11.21-RXN: deoxyamidinoproclavaminate + 2-oxoglutarate + dioxygen => amidinoproclavaminate + succinate + CO2
- Rhea 20021: deoxyamidinoproclavaminate + 2-oxoglutarate + O2 = amidinoproclavaminate + succinate + CO2
- ModelSEED rxn03763 (deoxyamidinoproclavaminate,2-oxoglutarate:oxygen oxidoreductase (3-hydroxylating); (3-hydroxylating); Deoxyamidinoproclavaminate,2-oxoglutarate:oxygen oxidoreductase; R05466; clavaminate synthase; clavaminate synthase 2; clavaminic acid synthase): O2 + 2-Oxoglutarate + Deoxyamidinoproclavaminate = CO2 + Succinate + Amidinoproclavaminate
